EC 4.1.1.28: aromatic-L-amino-acid decarboxylase (BRENDA) (part 2 of 11)
Reaction: L-Dopa = dopamine + CO2

Protein (continued):
- DDC (P80041); Sus scrofa [Bertoldi 2008, Lin 2010, Chakrabarty 2012, Ruiz-Perez 2012, Bertoldi 2014]
- ddc (Q7SZR0); Danio rerio [Shih 2013]
- ddc (Q95YG8); Mythimna separata [Hodgetts 2006]
- ddc (Q95YG9); Mamestra brassicae [Hodgetts 2006]
- dopa decarboxylase (Q9NL84); Tenebrio molitor [Hodgetts 2006]
- I0DFJ0; Bacillus atrophaeus, Bacillus atrophaeus C89 [Yuwen 2013]
- O61717, O61718 (O61717: isoform 1, descended from accession number AF063021; strain G3, the strain has the ability to melanize malaria parasites; O61718: isoform 2, descended from accession number AF063021; strain G3, the strain has the ability to melanize malaria parasites); Anopheles gambiae [Paskewitz 2008]
- PP_2552 (Q88JU5); Pseudomonas putida, Pseudomonas putida KT 2240 [Koyanagi 2012]
- Q16895; Aedes aegypti [Hodgetts 2006]
- Q967Q9; Bombyx mori [Hodgetts 2006]
- TDC (P17770); Catharanthus roseus [Facchini 2000, Campos-Tamayo 2008, Torrens-Spence 2013a, Pandey 2016, Liu 2014, Soltani 2020]
- TDC1 (P93082); Camptotheca acuminata [Facchini 2000]
- TYDC (O82415); Papaver somniferum [Torrens-Spence 2013a, Torrens-Spence 2013b]

Reaction and mechanism:
- L-dopa = dopamine + CO2 (decarboxylation reaction mechanism, overview); Homo sapiens, Sus scrofa [Bertoldi 2014]
- L-dopa = dopamine + CO2 (decarboxylation reaction mechanism, overview. Reaction via a Michaelis complex and a N4'-protonated external aldimine, respectively, the substrate L-dopa preferentially binds unprotonated to the N4'-protonated internal Schiff base); Rattus norvegicus [Bertoldi 2014]
- L-dopa = dopamine + CO2 (investigation of the mechanism by using the absorption spectrum of the bound coenzyme as an indicator of events); Sus scrofa [Minelli 1979]

Natural substrates and products:
- AADC deficiency leads to severe floppiness, oculogyric crises, athetoid movement, prominent startle response, tongue thrusting, ptosis, paroxysmal diaphoresis, nasal congestion, diarrhea, irritability and sleep disorders, patients with AADC deficiency in Taiwan have particular clinical manifestations of small hands and feet; Homo sapiens [Lee 2008]
- AADC follows the initial and rate-limiting step of synthesis, which is the formation of levodopa and 5-hydroxytryptophan from tyrosine and tryptophan by specific tetrahydrobiopterin-dependent hydroxylases; Homo sapiens [Manegold 2009]
- Aromatic L-amino acid decarboxylase deficiency is a disorder of biogenic amine metabolism resulting in generalized combined deficiency of serotonin, dopamine and catecholamines. Main clinical features are developmental delay, muscular hypotonia, dystonia, oculogyric crises and additional extraneurological symptoms; Homo sapiens [Manegold 2009]
- DDC activity is required in the epidermis for the synthesis of dopamine that is metabolized to produce reactive quinones that exert killing effects on invading bacteria; Drosophila melanogaster [Davis 2008]
- DDC is involved in the synthesis of dopamine, serotonin and acts as an androgen receptor co-regulator protein; Mus musculus [Lopez-Contreras 2008]
- DDC plays a role in the Drosophila innate immune response in larvae and adults; Drosophila melanogaster [Davis 2008]
- DOPA cyclohexyl ester is an antagonist of DOPA; Rattus norvegicus [Matsushita 2009]
- Ddc activities are key regulatory components for haemocyte aggregation and melanization in the presence of bacteria; Ceratitis capitata [Sideri 2008]
- Ddc is involved in wound healing, parasite defense, cuticle hardening, melanization and in the behavior of insects; Ceratitis capitata [Sideri 2008]
- L-dopa decarboxylase is a pyridoxal 5'-phosphate-dependent enzyme involved in many malignancies; Homo sapiens [Avgeris 2008]
- Mutations that decrease substrate binding can result in a decrease in serotonin production and thus can lead to depression and related disorders; Homo sapiens [Hofto 2008]
- aromatic L-amino acid decarboxylase deficiency is a rare inborn error of neurotransmitter biosynthesis that leads to a combined deficiency of catecholamines and serotonin and is characterized by global developmental delay, involuntary movements, and autonomic dysfunction; Homo sapiens [Ito 2008]
- catalyzes the decarboxylation of aromatic amino acids into their corresponding amines; Sus scrofa [Dominici 1993]
- constitutive enzyme; Micrococcus percitreus [Nakazawa 1974a]
- deficiency of the enzyme leads to a reduced level of downstream biogenic amines, including dopamine, norepinephrine, epinephrine and serotonin, which plays a potential pathophysiological role in disorders of psychomotor modulation, maladjustment in sleep pattern, body temperature, cardiovascular, respiratory, and gastrointestinal systems; Homo sapiens [Lee 2008]
- dopa decarboxylase plays an essential role in wound healing in the Drosophila embryo; Drosophila melanogaster [Davis 2008]
- enzyme is involved in the production of melanin, a complex biochemical process in which several enzymes may play a role; Anopheles gambiae [Paskewitz 2008]
- key enzyme in the production of biogenic amines; Rattus norvegicus [Bender 1977]
- normal movement and behavior do not depend on complete recovery of enzyme function (after suicide inhibition), but likely on pre-synaptic and post-synaptic compensatory mechanisms; Macaca mulatta [DeJesus 2005]
- possible role in alkaloid biosynthesis; Phalaris aquatica [Baxter 1972]
- regulating factor of the proliferation and differentiation of different leukocyte subtypes; Homo sapiens [Kokkinou 2008]
- the enzyme is responsible for the decarboxylation step in both the catecholamine and the indolamine synthetic pathways. The enzyme is regulated by a short term mechanism that may involve activation of adenyl cyclase or protein kinase C; Cavia porcellus, Homo sapiens, Rattus norvegicus, Sus scrofa, Bos taurus [Zhu 1995]
- the key step in the formation of the aromatic amines dopamine, epinephrine and norepinephrine is catalyzed by a single enzyme; Mus musculus [Lopez-Contreras 2008]
- the pig DDC is able to catalyze oxidative deamination of aromatic amines, cf. EC 4.3.1., and the generated carbonyl compounds act as suicide or mechanism-based inhibitors of the enzyme, catalytic mechanism with formation of a ketimine and superoxide as reaction intermediates, overview. The stoichiometry of dioxygen consumed with respect to carbonyl compound and ammonia formed as well as amine oxidized is 1:2. Studies with an analogue of serotonin undergoing oxidative deamination with DDC, i.e. D-tryptophan methyl ester, shows the accumulation of the quinonoid intermediate of this reaction; Sus scrofa [Bertoldi 2014]
- tyrosine hydroxylase mRNA and DDC mRNA in plasma of children with neuroblastoma are highly correlated; Homo sapiens [Traeger 2008]
- 3,4-dihydroxyphenylalanine -> ? + CO2 (regulation of the ganglionic dopamine level); Locusta migratoria [Nagy 2002]
- 3,4-Dihydroxyphenylalanine -> Dopamine + CO2 (L-DOPA, substrate exerts apoptotic cytotoxicity towards PC12 cells at a concentration of 0.1-0.2 mM for 24-48 h; product: major amine neurotransmitter); Rattus norvegicus [Jin 2008]
- 3,4-Dihydroxyphenylalanine -> Dopamine + CO2 (enzyme is involved in the biosynthesis of monoamine neurotransmitters); Homo sapiens [Ito 2008]
- 3,4-Dihydroxyphenylalanine -> Dopamine + CO2 (neuroprotective role for AADC against L-DOPA toxicity in primary striatal cultures. The protective effect is due primarily to AADC-dependent conversion of L-DOPA to dopamine, leading, in turn, to an increase in intracellular dopamine levels); Homo sapiens [Doroudchi 2005]
- 5-hydroxy-L-tryptophan -> 5-hydroxytryptamine + CO2; Ascaris suum, Homo sapiens, Sus scrofa, Rattus norvegicus [Chaudhuri 1988, Bertoldi 2014, Ren 2017]
- 5-hydroxy-L-tryptophan -> serotonin + CO2; Sus scrofa, Ceratitis capitata [Bertoldi 2008, Sideri 2008]
- 5-hydroxytryptophan -> 5-hydroxytryptamine + CO2; Mus musculus [Lopez-Contreras 2008]
- 5-hydroxytryptophan -> 5-hydroxytryptamine + CO2 (product: serotonin); Homo sapiens [Ito 2008]
- 5-Hydroxytryptophan -> Serotonin + CO2; Homo sapiens, Oryzias latipes [Lee 2008, Manegold 2009, Fujimori 2009, Kitahama 2009, Allen 2009]
- 5-Hydroxytryptophan -> Serotonin + CO2 (The biosynthesis of serotonin requires aromatic substrates to be bound in the active sites of the enzymes tryptophan hydroxylase and aromatic amino acid decarboxylase); Homo sapiens [Hofto 2008]
- 5-Hydroxytryptophan -> Serotonin + CO2 (product: neurotransmitter); Homo sapiens [Avgeris 2008]
- additional information; comment, then products: the imprinting and developmental regulation of Ddc_exon1a expression in the heart suggests fundamental roles in cardiogenesis and cardiac function (not stated); Mus musculus [Menheniott 2008]
- L-3,4-Dihydroxyphenylalanine -> Dopamine + CO2; Rattus norvegicus, Mus musculus [Buck 2008, Vassiliou 2008]
- L-3,4-Dihydroxyphenylalanine -> Dopamine + CO2 (DOPA, plays a role in the neuromodulation of behavior); Rattus norvegicus [Matsushita 2009]
- L-3,4-Dihydroxyphenylalanine -> Dopamine + CO2 (L-dopa); Homo sapiens [Eberling 2008]
- L-3,4-Dihydroxyphenylalanine -> Dopamine + CO2 (L-dopa, levodopa, AADC constitutes the last enzymatic step in the biosynthesis of dopamine); Homo sapiens [Cunningham 2008]
- L-3,4-Dihydroxyphenylalanine -> Dopamine + CO2 (L-dopa, levodopa, substrate alleviates the clinical symptoms of Parkinson disease); Mus musculus, Homo sapiens, Rattus norvegicus [Hadjiconstantinou 2008]
- L-3,4-Dihydroxyphenylalanine -> Dopamine + CO2 (the renal dopaminergic system is highly dynamic and the basic mechanisms for the regulation of this system mainly depends on the availability of L-dopa, its fast decarboxylation into dopamine, precise cell outward amine transfer mechanisms, dopamine interaction with specific receptor and accurate intracellular signal transduction); Rattus norvegicus [Moreira-Rodrigues 2009]
- L-5-hydroxytryptophan -> serotonin + CO2; Mus musculus [Vassiliou 2008]
- L-Dopa -> dopamine + CO2; Rattus norvegicus, Sus scrofa, Homo sapiens, Ceratitis capitata, Mus musculus, Callithrix jacchus, Gallus gallus, Didelphis aurita, Tribolium castaneum, Ascaris suum [Mura 2000, Bertoldi 2008, Kokkinou 2008, Avgeris 2008, Sideri 2008, Traeger 2008, Hofto 2008, Lopez-Contreras 2008, Ide 2010, Blechingberg 2010, Tayarani-Binazir 2010, da Silva 2009, Arakane 2009, Kitahama 2009, Allen 2009, Giegling 2009, Kontos 2010, Lin 2011, Chalatsa 2011a, Chaudhuri 1988, Bertoldi 2014, Ren 2017, Sanchez-Jimenez 2016]
- L-Dopa -> dopamine + CO2 (clozapine modulates AAAD activity in striatum and enhances exogenous L-DOPA decarboxylation in intact mice and mice lesioned with1-methyl-4-phenyl-1,2,3,6-tetrahydropyridine. Kinetic analysis of AAAD at 1 h showed an increase in the apparent Vmax for both the substrate L-DOPA and the cofactor pyridoxal-5'-phosphate with no changes for Km. Dopamine D4 and 5-HT2A and 5-HT1A antagonists also increase AAAD activity in striatum); Mus musculus [Neff 2006]
- L-Dopa -> dopamine + CO2 (enzyme is central in the synthesis of biogenic monoamine neurotransmitters, these include serotonin as well as the catecholamines dopamine and norepinephrine (noradrenaline)); Homo sapiens [Manegold 2009]
- L-Dopa -> dopamine + CO2 (product: dopamine can serve as the catecholamine substrate for melanin production); Anopheles gambiae [Paskewitz 2008]
- L-Dopa -> dopamine + CO2 (product: dopamine has a neural role and is metabolized to produce melanin and sclerotin in epidermal tissues); Drosophila melanogaster [Davis 2008]
- L-Dopa -> dopamine + CO2 (production of neurotransmitters); Oryzias latipes [Fujimori 2009]
- L-Dopa -> dopamine + CO2 (second enzyme in the catecholamine biosynthetic pathway that catalyzes the synthesis of important neurotransmitters); Homo sapiens [Lee 2008]
- L-Dopa => dopamine + CO2; Sus scrofa [Lin 2010]
- L-Dopa; comment, then products: biosynthesis of catecholamine neurotransmitters and serotonin dopamine + CO2; Mus musculus [Menheniott 2008]
- L-phenylalanine -> 2-phenylethylamine + CO2; Homo sapiens, Vitis vinifera x Vitis riparia [Allen 2009, Pan 2012]
- L-phenylalanine => phenylethylamine + CO2; Sus scrofa [Lin 2010]
- L-Trp -> Tryptamine + CO2; Sus scrofa, Homo sapiens [Blechingberg 2010, Allen 2009]
- L-Trp => Tryptamine + CO2; Sus scrofa [Lin 2010]
- L-tryptophan -> tryptamine + CO2; Sus scrofa, Ceratitis capitata, Dirofilaria immitis, Rattus norvegicus, Tenebrio molitor, Penicillium raistrickii, Penicillium raistrickii H10BA2, Mus musculus, Homo sapiens, Oryza sativa, Micrococcus percitreus, Micrococcus percitreus AJ 1065, Catharanthus roseus [Borri Voltattorni 2002, Bertoldi 2000, Bertoldi 2003, Poulikakos 2002, Tang 2001, Husebye 2000, Kim 2000, Niedens 1999, Poulikakos 2001, Siaterli 2003, Mura 2000, Facchini 2000, Ishihara 2011, Nakazawa 1985, Nakazawa 1987b, Sangwan 1998, Nakazawa 1974b]
- L-tryptophan -> tryptamine + CO2 (100% activity); Micrococcus percitreus, Micrococcus percitreus AJ 1065 [Nakazawa 1981b]
- L-tryptophan -> tryptamine + CO2 (catalyzes an early step of the terpenoid indole alkaloid biosynthetic pathway); Nicotiana tabacum [Di Fiore 2002]
- L-tryptophan -> tryptamine + CO2 (enzyme responsible for the decarboxylation step in both the catecholamine and indoleamine synthetic pathway, second step enzyme for monoamine synthesis); Rattus norvegicus [Ishida 2002]
- L-tryptophan -> tryptamine + CO2 (implicated in the biosynthesis of the plant hormone indole-3-acetic acid, also involved in the formation of the monoamine serotonin, and of simple alkaloids such as the beta-carbolines); Solanum lycopersicum, Cinchona calisaya, Catharanthus roseus, Cinchona officinalis, Camptotheca acuminata [Facchini 2000]
- L-Tyrosine -> Tyramine + CO2; Papaver somniferum [Torrens-Spence 2013b]
- m-tyrosine -> m-tyramine + CO2; Homo sapiens [Allen 2009]
- p-tyrosine -> p-tyramine + CO2; Homo sapiens [Allen 2009]
- phenylalanine -> phenylethylamine + CO2; Mus musculus [Lopez-Contreras 2008]
- Tryptophan -> Tryptamine + CO2; Mus musculus [Lopez-Contreras 2008]
- tyrosine -> tyramine + CO2; Mus musculus [Lopez-Contreras 2008]

References:
[Nakazawa 1974a] Nakazawa, H.; Kumagai, H.; Yamada, H. Constitutive aromatic L-amino acid decarboxylase from Micrococcus percitreus (1974), Biochem. Biophys. Res. Commun., 61, 75-82.
[Baxter 1972] Baxter, C.; Slaytor, M. Partial purification and some properties of tryptophan decarboxylase from Phalaris tuberosa (1972), Phytochemistry, 11, 2763-2766.
[Bender 1977] Bender, D.A.; Coulson, W.F. Aromatic amino acid decarboxylase: pH-dependence of substrates and inhibitors (1977), Biochem. Soc. Trans., 5, 1353-1356.
[Minelli 1979] Minelli, A.; Charteris, A.T.; Voltattorni, C.B.; John, R.A. Reactions of DOPA (3,4-dihydroxyphenylalanine) decarboxylase with DOPA (1979), Biochem. J., 183, 361-368.
[Zhu 1995] Zhu, M.Y.; Juorio, A.V. Aromatic L-amino acid decarboxylase: biological characterization and functional role (1995), Gen. Pharmacol., 26, 681-696.
[Dominici 1993] Dominici, P.; Moore, P.S.; Voltattorni, C.B. Modified purification of L-aromatic amino acid decarboxylase from pig kidney (1993), Protein Expr. Purif., 4, 345-347.
[Borri Voltattorni 2002] Borri Voltattorni, C.; Bertoldi, M.; Bianconi, S.; Deng, W.p.; Wong, K.; Kim, I.; Herbert, B.; Kirk, K.L. Behavior of fluorinated analogs of L-(3,4-dihydroxyphenyl)alanine and L-threo-(3,4-dihydroxyphenyl)serine as substrates for Dopa decarboxylase (2002), Biochem. Biophys. Res. Commun., 295, 107-111.
[Bertoldi 2000] Bertoldi, M.; Borri Voltattorni, C. Reaction of dopa decarboxylase with L-aromatic amino acids under aerobic and anaerobic conditions (2000), Biochem. J., 352, 533-538.
[Bertoldi 2003] Bertoldi, M.; Borri Voltattorni, C. Reaction and substrate specificity of recombinant pig kidney DOPA decarboxylase under aerobic and anaerobic conditions (2003), Biochim. Biophys. Acta, 1647, 42-47.
[Poulikakos 2002] Poulikakos, P.; Vassilacopoulou, D.; Fragoulis, E.G. A membrane-associated form of L-DOPA decarboxylase in the white prepuparium and adult eclosion developmental stages of the mediterranean fruit fly, Ceratitis capitata (2002), Biogenic Amines, 17, 15-24.
[Tang 2001] Tang, L.; Frank, G. Identification and characterization of an aromatic amino acid decarboxylase from the filarial nematode, Dirofilaria immitis (2001), Biol. Chem., 382, 115-122.
[Husebye 2000] Husebye, E.S.; Boe, A.S.; Rorsman, F.; Kaempe, O.; Aakvaag, A.; Rygh, T.; Flatmark, T.; Haavik, J. Inhibition of aromatic L-amino acid decarboxylase activity by human autoantibodies (2000), Clin. Exp. Immunol., 120, 420-423.
[Kim 2000] Kim, M.H.; Joo, C.H.; Cho, M.Y.; Kwon, T.H.; Lee, K.M.; Natori, S.; Lee, T.H.; Lee, B.L. Bacterial-injection-induced syntheses of N-beta-alanyldopamine and DOPA decarboxylase in the hemolymph of coleopteran insect, Tenebrio molitor larvae (2000), Eur. J. Biochem., 267, 2599-2608.
[Ishida 2002] Ishida, Y.; Yokoyama, C.; Inatomi, T.; Yagita, K.; Dong, X.; Yan, L.; Yamaguchi, S.; Nagatsu, I.; Komori, T.; Kitahama, K.; Okamura, H. Circadian rhythm of aromatic L-amino acid decarboxylase in the rat suprachiasmatic nucleus: gene expression and decarboxylating activity in clock oscillating cells (2002), Genes Cells, 7, 447-459.
[Niedens 1999] Niedens, B.R.; Parker, S.R.; Stierle, D.B.; Stierle, A.A. First fungal aromatic L-amino acid decarboxylase from a paclitaxel-producing Penicillium raistrickii (1999), Mycologia, 91, 619-626.
[Nagy 2002] Nagy, L.; Hiripi, L. Role of tyrosine, DOPA and decarboxylase enzymes in the synthesis of monoamines in the brain of the locust (2002), Neurochem. Int., 41, 9-16.
[Poulikakos 2001] Poulikakos, P.; Vassilacopoulou, D.; Fragoulis, E.G. L-DOPA decarboxylase association with membranes in mouse brain (2001), Neurochem. Res., 26, 479-485.
[Siaterli 2003] Siaterli, M.Z.; Vassilacopoulou, D.; Fragoulis, E.G. Cloning and expression of human placental L-Dopa decarboxylase (2003), Neurochem. Res., 28, 797-803.
[Mura 2000] Mura, A.; Linder, J.C.; Young, S.J.; Groves, P.M. Striatal cells containing aromatic L-amino acid decarboxylase: an immunohistochemical comparison with other classes of striatal neurons (2000), Neuroscience, 98, 501-511.
[Facchini 2000] Facchini, P.J.; Huber-Allanach, K.L.; Tari, L.W. Plant aromatic L-amino acid decarboxylases: evolution, biochemistry, regulation, and metabolic engineering applications (2000), Phytochemistry, 54, 121-138.
[Di Fiore 2002] Di Fiore, S.; Li, Q.; Leech, M.J.; Schuster, F.; Emans, N.; Fischer, R.; Schillberg, S. Targeting tryptophan decarboxylase to selected subcellular compartments of tobacco plants affects enzyme stability and in vivo function and leads to a lesion-mimic phenotype (2002), Plant Physiol., 129, 1160-1169.
[DeJesus 2005] DeJesus, O.T.; Flores, L.G.; Murali, D.; Converse, A.K.; Bartlett, R.M.; Barnhart, T.E.; Oakes, T.R.; Nickles, R.J. Aromatic L-amino acid decarboxylase turnover in vivo in rhesus macaque striatum: a microPET study (2005), Brain Res., 1054, 55-60.
[Doroudchi 2005] Doroudchi, M.M.; Liauw, J.; Heaton, K.; Zhen, Z.; Forsayeth, J.R. Adeno-associated virus-mediated gene transfer of human aromatic L-amino acid decarboxylase protects mixed striatal primary cultures from L-DOPA toxicity (2005), J. Neurochem., 93, 634-640.
[Neff 2006] Neff, N.H.; Wemlinger, T.A.; Duchemin, A.M.; Hadjiconstantinou, M. Clozapine modulates aromatic L-amino acid decarboxylase activity in mouse striatum (2006), J. Pharmacol. Exp. Ther., 317, 480-487.
[Hodgetts 2006] Hodgetts, R.B.; OKeefe, S.L. Dopa decarboxylase: a model gene-enzyme system for studying development, behavior, and systematics (2006), Annu. Rev. Entomol., 51, 259-284.
[Campos-Tamayo 2008] Campos-Tamayo, F.; Hernandez-Dominguez, E.; Vazquez-Flota, F. Vindoline formation in shoot cultures of Catharanthus roseus is synchronously activated with morphogenesis through the last biosynthetic step (2008), Ann. Bot., 102, 409-415.
[Bertoldi 2008] Bertoldi, M.; Cellini, B.; Montioli, R.; Borri Voltattorni, C. Insights into the mechanism of oxidative deamination catalyzed by DOPA decarboxylase (2008), Biochemistry, 47, 7187-7195.
[Kokkinou 2008] Kokkinou, I.; Nikolouzou, E.; Hatzimanolis, A.; Fragoulis, E.G.; Vassilacopoulou, D. Expression of enzymatically active L-DOPA decarboxylase in human peripheral leukocytes (2008), Blood Cells Mol. Dis., 42, 92-98.
[Avgeris 2008] Avgeris, M.; Koutalellis, G.; Fragoulis, E.G.; Scorilas, A. Expression analysis and clinical utility of L-Dopa decarboxylase (DDC) inprostate cancer (2008), Clin. Biochem., 41, 1140-1149.
[Hadjiconstantinou 2008] Hadjiconstantinou, M.; Neff, N.H. Enhancing aromatic L-amino acid decarboxylase activity: implications for L-DOPA treatment in Parkinsons disease (2008), CNS Neurosci. Ther., 14, 340-351.
[Paskewitz 2008] Paskewitz, S.M.; Andreev, O. Silencing the genes for dopa decarboxylase or dopachrome conversion enzyme reduces melanization of foreign targets in Anopheles gambiae (2008), Comp. Biochem. Physiol. B, 150, 403-408.
[Ito 2008] Ito, S.; Nakayama, T.; Ide, S.; Ito, Y.; Oguni, H.; Goto, Y.; Osawa, M. Aromatic L-amino acid decarboxylase deficiency associated with epilepsy mimicking non-epileptic involuntary movements (2008), Dev. Med. Child Neurol., 50, 876-878.
[Lee 2008] Lee, H.F.; Tsai, C.R.; Chi, C.S.; Chang, T.M.; Lee, H.J. Aromatic l-amino acid decarboxylase deficiency in Taiwan (2008), Eur. J. Paediatr. Neurol., 13, 135-140.
[Jin 2008] Jin, C.M.; Yang, Y.J.; Huang, H.S.; Lim, S.C.; Kai, M.; Lee, M.K. Induction of dopamine biosynthesis by l-DOPA in PC12 cells: implications of L-DOPA influx and cyclic AMP (2008), Eur. J. Pharmacol., 591, 88-95.
[Matsushita 2009] Matsushita, N.; Misu, Y.; Goshima, Y. In vivo antagonism of the behavioral responses to L-3-,4-dihydroxyphenylalanine by L-3-,4-dihydroxyphenylalanine cyclohexyl ester in conscious rats (2009), Eur. J. Pharmacol., 605, 109-113.
[Sideri 2008] Sideri, M.; Tsakas, S.; Markoutsa, E.; Lampropoulou, M.; Marmaras, V.J. Innate immunity in insects: surface-associated dopa decarboxylase-dependent pathways regulate phagocytosis, nodulation and melanization in medfly haemocytes (2008), Immunology, 123, 528-537.
[Traeger 2008] Traeger, C.; Vernby, A.; Kullman, A.; Ora, I.; Kogner, P.; Kagedal, B. mRNAs of tyrosine hydroxylase and dopa decarboxylase but not of GD2 synthase are specific for neuroblastoma minimal disease and predicts outcome for children with high-risk disease when measured at diagnosis (2008), Int. J. Cancer, 123, 2849-2855.
[Hofto 2008] Hofto, L.R.; Lee, C.E.; Cafiero, M. The importance of aromatic-type interactions in serotonin synthesis: Protein-ligand interactionsin tryptophan hydroxylase and aromatic amino acid decarboxylase (2008), J. Comput. Chem., 30, 1111-1115.
[Lopez-Contreras 2008] Lopez-Contreras, A.J.; Galindo, J.D.; Lopez-Garcia, C.; Castells, M.T.; Cremades, A.; Penafiel, R. Opposite sexual dimorphism of 3,4-dihydroxyphenylalanine decarboxylase in the kidney and small intestine of mice (2008), J. Endocrinol., 196, 615-624.
[Manegold 2009] Manegold, C.; Hoffmann, G.F.; Degen, I.; Ikonomidou, H.; Knust, A.; Laass, M.W.; Pritsch, M.; Wilichowski, E.; Hoerster, F. Aromatic L-amino acid decarboxylase deficiency: clinical features, drug therapy and follow-up (2009), J. Inherit. Metab. Dis., 32, 371-380.
[Moreira-Rodrigues 2009] Moreira-Rodrigues, M.; Sampaio-Maia, B.; Pestana, M. Renal dopaminergic system activity in rat remnant kidney up to twenty-six weeks after surgery (2009), Life Sci., 84, 409-414.
[Fujimori 2009] Fujimori, K.E. Characterization of the regulatory region of the dopa decarboxylase dene in Medaka: an in vivo green fluorescent protein reporter assay combined with a simple TA-cloning method (2009), Mol. Biotechnol., 41, 224-235.
[Menheniott 2008] Menheniott, T.R.; Woodfine, K.; Schulz, R.; Wood, A.J.; Monk, D.; Giraud, A.S.; Baldwin, H.S.; Moore, G.E.; Oakey, R.J. Genomic imprinting of Dopa decarboxylase in heart and reciprocal allelic expression with neighboring Grb10 (2008), Mol. Cell. Biol., 28, 386-396.
[Davis 2008] Davis, M.M.; Primrose, D.A.; Hodgetts, R.B. A member of the p38 mitogen-activated protein kinase family is responsible for transcriptional induction of Dopa decarboxylase in the epidermis of Drosophila melanogaster during the innate immune response (2008), Mol. Cell. Biol., 28, 4883-4895.
[Cunningham 2008] Cunningham, J.; Pivirotto, P.; Bringas, J.; Suzuki, B.; Vijay, S.; Sanftner, L.; Kitamura, M.; Chan, C.; Bankiewicz, K.S. Biodistribution of adeno-associated virus type-2 in nonhuman primates after convection-enhanced delivery to brain (2008), Mol. Ther., 16, 1267-1275.
[Buck 2008] Buck, K.; Ferger, B. Intrastriatal inhibition of aromatic amino acid decarboxylase prevents L-DOPA-induced dyskinesia: A bilateral reverse in vivo microdialysis study in 6-hydroxydopamine lesioned rats (2008), Neurobiol. Dis., 29, 210-220.
[Vassiliou 2008] Vassiliou, A.G.; Fragoulis, E.G.; Vassilacopoulou, D. Detection, purification and identification of an endogenous inhibitor of L-dopa decarboxylase activity from human placenta (2008), Neurochem. Res., 34, 1089-1100.
[Eberling 2008] Eberling, J.L.; Jagust, W.J.; Christine, C.W.; Starr, P.; Larson, P.; Bankiewicz, K.S.; Aminoff, M.J. Results from a phase I safety trial of hAADC gene therapy for Parkinson disease (2008), Neurology, 70, 1980-1983.
[Lin 2010] Lin, Y.L.; Gao, J. Internal proton transfer in the external pyridoxal 5'-phosphate Schiff base in dopa decarboxylase (2010), Biochemistry, 49, 84-94.
[Ide 2010] Ide, S.; Sasaki, M.; Kato, M.; Shiihara, T.; Kinoshita, S.; Takahashi, J.Y.; Goto, Y. Abnormal glucose metabolism in aromatic L-amino acid decarboxylase deficiency (2010), Brain Dev., 32, 506-510.
[Blechingberg 2010] Blechingberg, J.; Holm, I.E.; Johansen, M.G.; B?rglum, A.D.; Nielsen, A.L. Aromatic L-amino acid decarboxylase expression profiling and isoform detection in the developing porcine brain (2010), Brain Res., 1308, 1-13.
[Tayarani-Binazir 2010] Tayarani-Binazir, K.A.; Jackson, M.J.; Fisher, R.; Zoubiane, G.; Rose, S.; Jenner, P. The timing of administration, dose dependence and efficacy of dopa decarboxylase inhibitors on the reversal of motor disability produced by L-DOPA in the MPTP-treated common marmoset (2010), Eur. J. Pharmacol., 635, 109-116.
[da Silva 2009] da Silva, R.T.; Hokoc, J.N.; de Mello, F.G.; Gardino, P.F. Differential immunodetection of L-DOPA decarboxylase and tyrosine hydroxylase in the vertebrate retina (2009), Int. J. Dev. Neurosci., 27, 469-476.
[Arakane 2009] Arakane, Y.; Lomakin, J.; Beeman, R.W.; Muthukrishnan, S.; Gehrke, S.H.; Kanost, M.R.; Kramer, K.J. Molecular and functional analyses of amino acid decarboxylases involved in cuticle tanning in Tribolium castaneum (2009), J. Biol. Chem., 284, 16584-16594.
[Kitahama 2009] Kitahama, K.; Ikemoto, K.; Jouvet, A.; Araneda, S.; Nagatsu, I.; Raynaud, B.; Nishimura, A.; Nishi, K.; Niwa, S. Aromatic L-amino acid decarboxylase-immunoreactive structures in human midbrain, pons, and medulla (2009), J. Chem. Neuroanat., 38, 130-140.
[Allen 2009] Allen, G.F.; Land, J.M.; Heales, S.J. A new perspective on the treatment of aromatic L-amino acid decarboxylase deficiency (2009), Mol. Genet. Metab., 97, 6-14.
[Giegling 2009] Giegling, I.; Moreno-De-Luca, D.; Calati, R.; Hartmann, A.M.; Moeller, H.J.; De Ronchi, D.; Rujescu, D.; Serretti, A. Tyrosine hydroxylase and DOPA decarboxylase gene variants in personality traits (2009), Neuropsychobiology, 59, 23-27.
[Kontos 2010] Kontos, C.K.; Papadopoulos, I.N.; Fragoulis, E.G.; Scorilas, A. Quantitative expression analysis and prognostic significance of L-DOPA decarboxylase in colorectal adenocarcinoma (2010), Br. J. Cancer, 102, 1384-1390.
[Lin 2011] Lin, Y.L.; Gao, J. Kinetic isotope effects of L-Dopa decarboxylase (2011), J. Am. Chem. Soc., 133, 4398-4403.
[Chalatsa 2011a] Chalatsa, I.; Nikolouzou, E.; Fragoulis, E.G.; Vassilacopoulou, D. L-Dopa decarboxylase expression profile in human cancer cells (2011), Mol. Biol. Rep., 38, 1005-1011.
[Pan 2012] Pan, Q.H.; Chen, F.; Zhu, B.Q.; Ma, L.Y.; Li, L.; Li, J.M. Molecular cloning and expression of gene encoding aromatic amino acid decarboxylase in Vidal blanc grape berries (2012), Mol. Biol. Rep., 39, 4319-4325.
[Ishihara 2011] Ishihara, A.; Nakao, T.; Mashimo, Y.; Murai, M.; Ichimaru, N.; Tanaka, C.; Nakajima, H.; Wakasa, K.; Miyagawa, H. Probing the role of tryptophan-derived secondary metabolism in defense responses against Bipolaris oryzae infection in rice leaves by a suicide substrate of tryptophan decarboxylase (2011), Phytochemistry, 72, 7-13.
[Chakrabarty 2012] Chakrabarty, K.; Gupta, S.N.; Das, G.K.; Roy, S. Theoretical studies on the pyridoxal-5-phosphate dependent enzyme dopa decarboxylase: effect of Thr 246 residue on the co-factor-enzyme binding and reaction mechanism (2012), Indian J. Biochem. Biophys., 49, 155-164.
[Torrens-Spence 2013a] Torrens-Spence, M.P.; Liu, P.; Ding, H.; Harich, K.; Gillaspy, G.; Li, J. Biochemical evaluation of the decarboxylation and decarboxylation-deamination activities of plant aromatic amino acid decarboxylases (2013), J. Biol. Chem., 288, 2376-2387.
[Ruiz-Perez 2012] Ruiz-Perez, M.V.; Pino-Angeles, A.; Medina, M.A.; Sanchez-Jimenez, F.; Moya-Garcia, A.A. Structural perspective on the direct inhibition mechanism of EGCG on mammalian histidine decarboxylase and DOPA decarboxylase (2012), J. Chem. Inf. Model., 52, 113-119.
[Koyanagi 2012] Koyanagi, T.; Nakagawa, A.; Sakurama, H.; Yamamoto, K.; Sakurai, N.; Takagi, Y.; Minami, H.; Katayama, T.; Kumagai, H. Eukaryotic-type aromatic amino acid decarboxylase from the root colonizer Pseudomonas putida is highly specific for 3,4-dihydroxyphenyl-L-alanine, an allelochemical in the rhizosphere (2012), Microbiology, 158, 2965-2974.
[Shih 2013] Shih, D.F.; Hsiao, C.D.; Min, M.Y.; Lai, W.S.; Yang, C.W.; Lee, W.T.; Lee, S.J. Aromatic L-amino acid decarboxylase (AADC) is crucial for brain development and motor functions (2013), PLoS ONE, 8, e71741.
[Yuwen 2013] Yuwen, L.; Zhang, F.; Chen, Q.; Lin, S.; Zhao, Y.; Li, Z. The role of aromatic L-amino acid decarboxylase in bacillamide C biosynthesis by Bacillus atrophaeus C89 (2013), Sci. Rep., 3, 1753.
[Pandey 2016] Pandey, S.S.; Singh, S.; Babu, C.S.; Shanker, K.; Srivastava, N.K.; Shukla, A.K.; Kalra, A. Fungal endophytes of Catharanthus roseus enhance vindoline content by modulating structural and regulatory genes related to terpenoid indole alkaloid biosynthesis (2016), Sci. Rep., 6, 26583 .
[Liu 2014] Liu, J.; Zhu, J.; Tang, L.; Wen, W.; Lv, S.; Yu, R. Enhancement of vindoline and vinblastine production in suspension-cultured cells of Catharanthus roseus by artemisinic acid elicitation (2014), World J. Microbiol. Biotechnol., 30, 175-180 .
[Nakazawa 1981b] Nakazawa, H.; Kumagai, H.; Yamada, H. Aromatic L-amino acid decarboxylase from Micrococcus percitreus purification, crystallization and properties (1981), Agric. Biol. Chem., 45, 2543-2552 .
[Nakazawa 1985] Nakazawa, H. Decarboxylation reaction of alpha-methyl amino acid catalyzed by aromatic L-amino acid decarboxylase from Micrococcus percitreus (1985), Agric. Biol. Chem., 49, 159-165 .
[Nakazawa 1987b] Nakazawa, H. Inhibition of aromatic L-amino acid decarboxylase from Micrococcus percitreus by substrate analogs (1987), Agric. Biol. Chem., 51, 2531-2537 .
[Sangwan 1998] Sangwan, R.S.; Mishra, S.; Kumar, S. Direct fluorometry of phase-extracted tryptamine-based fast quantitative assay of L-tryptophan decarboxylase from Catharanthus roseus leaf (1998), Anal. Biochem., 255, 39-46 .
[Nakazawa 1974b] Nakazawa, H.; Kumagai, H.; Yamada, H. Constitutive aromatic L-amino acid decarboxylase from Micrococcus percitreus (1974), Biochem. Biophys. Res. Commun., 61, 75-82 .
[Chaudhuri 1988] Chaudhuri, J.; Martin, R.; Donahue, M. Tryptophan hydroxylase and aromatic l-amino acid decarboxylase activities in the tissues of adult Ascaris suum (1988), Int. J. Parasitol., 18, 341-346 .
[Torrens-Spence 2013b] Torrens-Spence, M.P.; Liu, P.; Ding, H.; Harich, K.; Gillaspy, G.; Li, J. Biochemical evaluation of the decarboxylation and decarboxylation-deamination activities of plant aromatic amino acid decarboxylases (2013), J. Biol. Chem., 288, 2376-2387 .
[Bertoldi 2014] Bertoldi, M. Mammalian dopa decarboxylase structure, catalytic activity and inhibition (2014), Arch. Biochem. Biophys., 546, 1-7 .
[Ren 2017] Ren, L.Q.; Chen, M.; Hultborn, H.; Guo, S.; Zhang, Y.; Zhang, M. Heterogenic distribution of aromatic L-amino acid decarboxylase neurons in the rat spinal cord (2017), Front. Integr. Neurosci., 11, 31 .
[Sanchez-Jimenez 2016] Sanchez-Jimenez, F.; Pino-Angeles, A.; Rodriguez-Lopez, R.; Morales, M.; Urdiales, J.L. Structural and functional analogies and differences between histidine decarboxylase and aromatic l-amino acid decarboxylase molecular networks biomedical implications (2016), Pharmacol. Res., 114, 90-102 .
[Soltani 2020] Soltani, N.; Nazarian-Firouzabadi, F.; Shafeinia, A.; Sadr, A.S.; Shirali, M. The expression of terpenoid indole alkaloid (TIAs) pathway genes in Catharanthus roseus in response to salicylic acid treatment (2020), Mol. Biol. Rep., 47, 7009-7016 .